Regulog: HrcA - Micrococcineae
Species: Micrococcineae
Database: RegPrecise 3
Biological process: Heat shock response
Effector: Heat shock
Regulator family: HrcA
Regulator type: Transcription factor
Regulation mode: repressor
Genomes: Brevibacterium linens BL2 (3 genes); Leifsonia xyli subsp. xyli str. CTCB07 (7 genes); Renibacterium salmoninarum ATCC 33209 (6 genes); Arthrobacter aurescens TC1 (4 genes); Arthrobacter sp. FB24 (7 genes); Janibacter sp. HTCC2649 (6 genes); Kocuria rhizophila DC2201 (7 genes); Clavibacter michiganensis subsp. michiganensis NCPPB 382 (6 genes); Brachybacterium faecium DSM 4810 (6 genes); Arthrobacter chlorophenolicus A6 (7 genes); Beutenbergia cavernae DSM 12333 (5 genes); Jonesia denitrificans DSM 20603 (6 genes); Kytococcus sedentarius DSM 20547 (6 genes)
Most common sites: TTGGCACTCGAGTTGACCGAGTGCTAA, TTAGCACTCTCCATGGGTGAGTGCTAA, CTGGCACTCGCCTTGACCGAGTGCTAA, TTAGCACTCAGGCCCTGCGACTGCTAA, TTGGCACTCGCCTTGACCGAGTGCTAA, TTAGCACTAGCACTCAGTGAGTGCCAG

Regulated gene orthologs, most conserved first:
- groS (Heat shock protein 60 family co-chaperone GroES): 13 of 13 genomes (BlinB01001687, Lxx19880, RSal33209_1769, AAur_2875, Arth_2887, JNB_17483, KRH_06750, CMM_2568, Bfae_08630, Achl_2595, Bcav_3058, Jden_0635, Ksed_07560)
- groL2 (Heat shock protein 60 family chaperone GroEL): 13 of 13 genomes (BlinB01000562, Lxx18010, RSal33209_0482, AAur_1001, Arth_0779, JNB_16609, KRH_18370, CMM_2478, Bfae_07610, Achl_0894, Bcav_0821, Jden_2055, Ksed_21770)
- hrcA (Heat shock response transcriptional regulator HrcA, HrcA family): 11 of 13 genomes (Lxx14650, RSal33209_1927, Arth_2236, JNB_05025, KRH_13010, CMM_1564, Bfae_17300, Achl_1973, Bcav_1748, Jden_1550, Ksed_11690)
- dnaJ (Chaperone protein DnaJ): 11 of 13 genomes (Lxx14640, RSal33209_1926, Arth_2235, JNB_05020, KRH_13000, CMM_1565, Bfae_17290, Achl_1972, Bcav_1749, Jden_1549, Ksed_11700)
- rsmE (16S ribosomal RNA methyltransferase): 10 of 13 genomes (Lxx14630, RSal33209_1925, Arth_2234, JNB_05015, KRH_12990, CMM_1566, Bfae_17280, Achl_1971, Jden_1548, Ksed_11710)
- groL (Heat shock protein 60 family chaperone GroEL): 9 of 13 genomes (BlinB01001686, RSal33209_1768, AAur_2874, Arth_2886, JNB_17488, KRH_06760, Bfae_08640, Achl_2594, Ksed_07570)
- COG2331 (Conserved hypothetical protein): 5 of 13 genomes (AAur_2854, Arth_2866, Achl_2573, Bcav_0902, Jden_1970)
- hsp18 (Small heat shock protein 18): 3 of 13 genomes (Lxx22708, KRH_22230, CMM_2092)
